MNXR185286: cysteinylglycine-S-conjugate dipeptidase

Reaction: glycine (MNXM29) + S-3-(hexan-1-ol)-L-cysteine (MNXM818946) = S-(1-hydroxyhexan-3-yl)-L-cysteinylglycine (MNXM818957) + H2O (WATER)
Mass and charge balanced.
Compounds:
- glycine (MNXM29; chebi:57305), C2H5NO2, charge 0, SMILES [NH3+]CC(=O)[O-]
- S-3-(hexan-1-ol)-L-cysteine (MNXM818946; chebi:156140), C9H19NO3S, charge 0, SMILES CCCC(CCO)SC[C@H]([NH3+])C(=O)[O-]
- S-(1-hydroxyhexan-3-yl)-L-cysteinylglycine (MNXM818957; metacycM:CPD-21134), C11H22N2O4S, charge 0, SMILES CCCC(CCO)SC[C@H]([NH3+])C(=O)NCC(=O)[O-]
- H2O (WATER; mnx:WATER), H2O, charge 0, SMILES [H]O[H]
EC numbers: 3.4.13.23 (cysteinylglycine-S-conjugate dipeptidase)

The same reaction in each source database:
- MetaCyc RXN-19567: S-(1-hydroxyhexan-3-yl)-L-cysteinylglycine + H2O => S-(1-hydroxyhexan-3-yl)-L-cysteine + glycine
- ModelSEED rxn43648: H2O + 3-sulfanylhexan-1-ol-[CysGly] conjugate = Glycine + 3-sulfanylhexan-1-ol-[Cys] conjugate
